# tRNA charging (TRNA-CHARGING-PWY)

Organism: Pseudomonas aeruginosa PAO1
Source: PAMDB

## Proteins
Glycyl-tRNA synthetase beta subunit (glyS, PA0008); Phenylalanyl-tRNA synthetase alpha chain (pheS, PA2740); Leucyl-tRNA synthetase (leuS, PA3987); Cysteinyl-tRNA synthetase (cysS, PA1795); Lysyl-tRNA synthetase (lysS, PA3700); Alanyl-tRNA synthetase (alaS, PA0903); Glutamyl-tRNA synthetase (gltX, PA3134); Phenylalanyl-tRNA synthetase beta chain (pheT, PA2739); Prolyl-tRNA synthetase (proS, PA0956); Tyrosyl-tRNA synthetase (tyrS, PA4138); tyrosyl-tRNA synthetase 2 (tyrZ, PA0668); Methionyl-tRNA synthetase (metG, PA3482); Valyl-tRNA synthetase (valS, PA3834); Histidyl-tRNA synthetase (hisS, PA3802); Threonyl-tRNA synthetase (thrS, PA2744); Seryl-tRNA synthetase (serS, PA2612); Aspartyl-tRNA synthetase (aspS, PA0963); Glycyl-tRNA synthetase alpha subunit (glyQ, PA0009); Isoleucyl-tRNA synthetase (ileS, PA4560); Arginyl-tRNA synthetase (argS, PA5051); Tryptophanyl-tRNA synthetase (trpS, PA4439); Glutaminyl-tRNA synthetase (glnS, PA1794); Phosphoribosylaminoimidazole-succinocarboxamide synthase (purC, PA1013); Phosphate-binding protein pstS (pstS, PA5369); drug efflux transporter (PA5160); conserved hypothetical protein (PA5149); elongation factor Tu (tufB, PA4277); secretion protein SecE (secE, PA4276); probable transcriptional regulator (PA3094); hypothetical protein (PA2852); hypothetical protein (PA2819); Tsi4 (tsi4, PA2775); Bifunctional protein folD (folD, PA1796); exoribonuclease RNase R virulence protein VacB (rnr, PA4937); conserved hypothetical protein (PA0976); hypothetical protein (PA0922); secreted protein Hcp (hcpC, PA0263); Nicotinate-nucleotide pyrophosphorylase [carboxylating] (nadC, PA4524); Bifunctional protein BirA (birA, PA4280); hypothetical protein (PA3031); hypothetical protein (PA2736); DNA-binding protein HU (hupB, PA1804); Ribosomal RNA small subunit methyltransferase A (rsmA, PA0905); conserved hypothetical protein (PA4746); Pseudomonas aeruginosa-derived large extracellular protease, LepA LepA; hypothetical protein (lepA, PA4541); probable acetyltransferase (PA3368); probable peptidyl-prolyl cis-trans isomerase, FkbP-type (PA3262); probable transcriptional regulator (PA3133); probable thiosulfate sulfurtransferase (PA2603); probable sensor/response regulator hybrid (PA2583); hypothetical protein (PA0729); 4-diphosphocytidyl-2-C-methyl-D-erythritol kinase (ispE, PA4669); transcriptional regulator RtcR (rtcR, PA4581); Aromatic-amino-acid aminotransferase (tyrB, PA3139); S-adenosylmethionine:tRNA ribosyltransferase-isomerase (queA, PA3824); hypothetical protein (PA2581); hypothetical protein (PA0574); tRNA-Ile (PA4690); conserved hypothetical protein (PA4673); LecA PA-I galactophilic lectin; LecA (changed from PA-I galactophilic lectin) (lecA, PA2570)

## Metabolites
Hydrogen ion; ATP; AMP; diphosphate; Glycine; L-Proline; L-Alanine; L-Valine; L-Serine; L-Cysteine; L-Threonine; L-Isoleucine; L-Leucine; L-aspartate; L-Asparagine; L-Methionine; L-glutamate; L-Histidine; L-Glutamine; L-Phenylalanine; L-lysine; L-Tryptophan; L-Tyrosine; L-arginine